11 reactions in ModelSEED biochemistry, ordered through shared intermediates.

1. rxn21773 | RXN-11390.c | chanoclavin => H2O + Agroclavine
2. rxn21792 | RXN-11411.c | Agroclavine => Elymoclavine
3. rxn21777 | RXN-11394.c | O2 + Elymoclavine => H2O + H+ + ergoline-8-carboxylic acid
4. rxn45161 | unnamed reaction | Chanoclavine-I aldehyde => H2O + 6,8-Dimethyl-6,7,8,9-tetradehydroergoline
5. rxn40088 | agroclavine:NADP+ oxidoreductase | NADPH + H+ + 6,8-Dimethyl-6,7,8,9-tetradehydroergoline => NADP + Agroclavine | EC 1.5.1.46
6. rxn43183 | argoclavine monooxygenase | NADPH + O2 + H+ + Agroclavine => H2O + NADP + Elymoclavine
7. rxn45863 | unnamed reaction | NADPH + O2 + Elymoclavine => 2 H2O + NADP + elymoclavine aldehyde
8. rxn48343 | unnamed reaction | NADPH + O2 + H+ + elymoclavine aldehyde => H2O + NADP + ergoline-8-carboxylic acid
9. rxn21778 | RXN-11395.c | Lysergic acid => ergoline-8-carboxylic acid
10. rxn21781 | RXN-11399.c | 3 H2O + 2 H+ + Ergotamine => L-Alanine + L-Phenylalanine + L-Proline + Lysergic acid
11. rxn45262 | unnamed reaction | L-Alanine + L-Phenylalanine + H+ + L-Proline + Lysergic acid + Acceptor <=> 3 H2O + Ergotamine + Donor-H2

The MetaCyc pathway above is ergotamine biosynthesis.
Classes: Indole Alkaloid Biosynthesis; Alkaloid Biosynthesis; Nitrogen-Containing Secondary Compound Biosynthesis; Secondary Metabolite Biosynthesis
Contained in: superpathway of ergotamine biosynthesis